Kinetic measurements of one enzymatic reaction
Arabidopsis thaliana: chorismate mutase (EC 5.4.99.5).
  - forward direction; rate law Michaelis-Menten; recombinant; pH 8, 30 °C; Km(Chorismate) 0.0029 ± 0.00076 M, concentration(Chorismate) 5e-05 to 0.005 M
  - forward direction; rate law Michaelis-Menten; recombinant; pH 8, 30 °C; concentration(Chorismate) 5e-05 to 0.005 M, Km(Chorismate) 0.00023 ± 4.2e-05 M
  - forward direction; rate law Michaelis-Menten; recombinant; pH 8, 30 °C; concentration(Chorismate) 5e-05 to 0.005 M, Km(Chorismate) 0.00042 ± 0.0001 M
Bacillus subtilis: chorismate mutase (EC 5.4.99.5).
  - forward direction; rate law Competitive inhibition; recombinant; pH 7.5, 30 °C; concentration(Chorismate) 3.6e-05 M, concentration(endo-Oxabicyclic diacid) 0 to 0.0001 M, Ki(endo-Oxabicyclic diacid) 3e-06 ± 4e-07 M
Bacillus subtilis: chorismate mutase (EC 5.4.99.5), aroH (P19080). Source: Bacillus subtilis chorismate mutase is partially diffusion-controlled (PMID 10103029).
  - forward direction; recombinant; pH 7.5, 30 °C; Km(Chorismate) 8.5e-05 M, kcat/Km(Chorismate) 5.9e+05 M^-1 s^-1, concentration(unknown compound) 1e-08 M, kcat 50 s^-1
  - forward direction; recombinant; pH 7.5, 30 °C; concentration(unknown compound) 1e-08 M, kcat 46 s^-1, kcat/Km(Chorismate) 5.5e+05 M^-1 s^-1, concentration(Poly(ethylene)glycol 8000) 0.038, Km(Chorismate) 8.4e-05 M
  - forward direction; recombinant; pH 7.5, 30 °C; concentration(unknown compound) 1e-08 M, Km(Chorismate) 7.6e-05 M, kcat 45 s^-1, kcat/Km(Chorismate) 5.9e+05 M^-1 s^-1, concentration(Poly(ethylene)glycol 8000) 0.057
  - forward direction; recombinant; pH 7.5, 30 °C; kcat/Km(Chorismate) 5.7e+05 M^-1 s^-1, Km(Chorismate) 7.6e-05 M, kcat 43 s^-1, concentration(unknown compound) 1e-08 M, concentration(Poly(ethylene)glycol 8000) 0.07
  - forward direction; recombinant; pH 7.5, 30 °C; concentration(Poly(ethylene)glycol 2000) 0.153, concentration(unknown compound) 1e-08 M, kcat/Km(Chorismate) 5.2e+05 M^-1 s^-1, kcat 47 s^-1, Km(Chorismate) 9.1e-05 M
  - forward direction; recombinant; pH 7.5, 30 °C; kcat/Km(Chorismate) 6.4e+05 M^-1 s^-1, concentration(unknown compound) 1e-08 M, Km(Chorismate) 6.9e-05 M, kcat 44 s^-1, concentration(Ficoll) 0.13
  - forward direction
Bacillus subtilis: chorismate mutase (EC 5.4.99.5), aroH (P19080). Source: A strategically positioned cation is crucial for efficient catalysis by chorismate mutase (PMID 10960481).
  - forward direction
  - forward direction; inhibited by endo-Oxabicyclic diacid
  values for mutant R90G, pH 7.5, 30.0 °C: Km(Chorismate) 0.00015 M, kcat(Chorismate) 0.00027 s^-1, kcat/Km(Chorismate) 1.8 M^-1 s^-1
  values for mutant C88S/R90K, pH 7.5, 30.0 °C: Km(Chorismate) 0.0043 M, kcat(Chorismate) 0.29 s^-1, kcat/Km(Chorismate) 67 M^-1 s^-1
  values for mutant C88K/R90S, pH 7.5, 30.0 °C: Km(Chorismate) 0.0019 M, kcat(Chorismate) 0.32 s^-1, kcat/Km(Chorismate) 170 M^-1 s^-1
Bacillus subtilis: chorismate mutase (EC 5.4.99.5), aroH (P19080). Source: Probing the role of the C-terminus of Bacillus subtilis chorismate mutase by a novel random protein-termination strategy (PMID 11087356).
  - forward direction
  - forward direction; recombinant; pH 7.5, 30 °C; concentration(Chorismate) 2e-05 to 0.004 M, Km(Chorismate) 8.1e-05 ± 1.1e-05 M, kcat/Km(Chorismate) 5.8e+05 M^-1 s^-1, kcat 47 ± 2 s^-1
Bacillus subtilis: chorismate mutase (EC 5.4.99.5), aroH (P19080). Source: Monofunctional Chorismate Mutase from Bacillus subtilis: Purification of the Protein, Molecular Cloning of the Gene, and Overexpression of the Gene Product in Escherichia coli (PMID 2105742).
  - forward direction; rate law Michaelis-Menten; pH 7.5, 30 °C; kcat 50 s^-1, Km(Chorismate) 0.0001 M
Bacillus subtilis: chorismate mutase (EC 5.4.99.5), aroH (P19080). Source: Monofunctional chorismate mutase from Bacillus subtilis: kinetic and 13C NMR studies on the interactions of the enzyme with its ligands (PMID 2125470).
  - forward direction; inhibited by Prephenate; rate law Competitive inhibition; recombinant; pH 7.5, 30 °C; Ki(Prephenate) 7e-05 M
  - forward direction; inhibited by endo-Oxabicyclic diacid; rate law Competitive inhibition; recombinant; pH 7.5, 30 °C; Ki(endo-Oxabicyclic diacid) 3e-06 M
Escherichia coli: chorismate mutase (EC 5.4.99.5).
  - forward direction; rate law Michaelis-Menten; recombinant; pH 7.2, 30 °C; kcat/Km(Chorismate) 6e+05 M^-1 s^-1, Km(Chorismate) 4.5e-05 ± 7e-06 M, kcat 27 ± 0.7 s^-1
Escherichia coli: chorismate mutase (EC 5.4.99.5), pheA (P0A9J8). Source: Bacillus subtilis chorismate mutase is partially diffusion-controlled (PMID 10103029).
  - forward direction; pH 7.5, 30 °C; concentration(unknown compound) 2e-08 M, kcat 69 s^-1, Km(Chorismate) 0.0003 M, kcat/Km(Chorismate) 2.3e+05 M^-1 s^-1
  - forward direction; pH 7.5, 30 °C; kcat 74 s^-1, concentration(unknown compound) 2e-08 M, kcat/Km(Chorismate) 2.3e+05 M^-1 s^-1, Km(Chorismate) 0.00032 M, concentration(Glycerol) 0.444
  - forward direction; pH 7.5, 30 °C; concentration(unknown compound) 2e-08 M, kcat 71 s^-1, kcat/Km(Chorismate) 4.6e+05 M^-1 s^-1, concentration(Sucrose) 0.333, Km(Chorismate) 0.00016 M
Escherichia coli: chorismate mutase (EC 5.4.99.5), pheA (P0A9J8). Source: Probing the catalytic mechanism of prephenate dehydratase by site-directed mutagenesis of the Escherichia coli P-protein dehydratase domain (PMID 10769128).
  - forward direction; rate law Michaelis-Menten; recombinant; pH 7.8, 37 °C; kcat/Km(Chorismate) 268.3 M^-1 s^-1, Km(Chorismate) 0.000127 ± 1.9e-05 M, kcat 34.18 ± 1.4 s^-1
Escherichia coli: chorismate mutase (EC 5.4.99.5), pheA (P0A9J8). Source: Mechanistic insights into the isochorismate pyruvate lyase activity of the catalytically promiscuous PchB from combinatorial mutagenesis and selection (PMID 16036918).
  - forward direction; recombinant; pH 7.5, 30 °C; kcat/Km(Chorismate) 2.3e+05 M^-1 s^-1, kcat 55 s^-1, concentration(Chorismate) 7e-06 to 0.0023 M
Escherichia coli: chorismate mutase (EC 5.4.99.5), pheA (P0A9J8). Source: Chorismate mutase-prephenate dehydratase from Escherichia coli. Study of catalytic and regulatory domains using genetically engineered proteins (PMID 9497350).
  - forward direction; rate law Michaelis-Menten; recombinant; pH 7.8, 37 °C; kcat 39.03 ± 4.3 s^-1, concentration(unknown compound) 0.00025 to 0.000375 mg/ml, concentration(Chorismate) 0 to 0.001 M, kcat/Km(Chorismate) 1.733e+05 M^-1 s^-1, Km(Chorismate) 0.000226 ± 2.5e-05 M
  - forward direction
Methanocaldococcus jannaschii: chorismate mutase (EC 5.4.99.5), aroQ (Q57696). Source: A small, thermostable, and monofunctional chorismate mutase from the archaeon Methanococcus jannaschii (PMID 9665711).
  - forward direction
  values for mutant MJ0246, pH 5.0, 30.0 °C: Km(Chorismate) 4.1e-05 M, kcat(Chorismate) 5.7 s^-1, kcat/Km(Chorismate) 1.4e+05 M^-1 s^-1
  values for mutant MJ0246, pH 5.0, 20.0 °C: kcat/Km(Chorismate) 6e+04 M^-1 s^-1
Mycobacterium tuberculosis: chorismate mutase (EC 5.4.99.5), Rv1885c (P9WIB9). Source: Purified recombinant hypothetical protein coded by open reading frame Rv1885c of Mycobacterium tuberculosis exhibits a monofunctional AroQ class of periplasmic chorismate mutase activity (PMID 15737998).
  - forward direction; rate law Michaelis-Menten; recombinant; pH 7.5, 30 °C; kcat 26 s^-1, Vmax 0.001233 mol s^-1 g^-1, Km(Chorismate) 0.0012 M, concentration(Chorismate) 0.0005 to 0.005 M, concentration(unknown compound) 1e-07 to 2e-06 M
Mycobacterium tuberculosis: chorismate mutase (EC 5.4.99.5), Rv1885c (P9WIB9). Source: Biochemical and structural characterization of the secreted chorismate mutase (Rv1885c) from Mycobacterium tuberculosis H37Rv: an *AroQ enzyme not regulated by the aromatic amino acids (PMID 17146044).
  - forward direction; rate law Michaelis-Menten; recombinant; pH 7.5, 37 °C; concentration(unknown compound) 2.75e-08 M, Km(Chorismate) 0.0005 ± 5e-05 M, concentration(Chorismate) 0.0001 to 0.005 M, kcat 60 ± 4 s^-1
  - forward direction; rate law Michaelis-Menten; recombinant; pH 7.5, 37 °C; concentration(unknown compound) 8e-09 M, Km(Chorismate) 0.00067 ± 5e-05 M, kcat 62 s^-1, concentration(Chorismate) 0.0001 to 0.005 M
  - forward direction; rate law Michaelis-Menten; recombinant; pH 4, 37 °C; kcat 55 ± 3 s^-1, concentration(unknown compound) 2.75e-08 M, concentration(Chorismate) 0.001 M
  - forward direction; rate law Michaelis-Menten; recombinant; pH 6.5, 37 °C; concentration(Chorismate) 0.001 M, kcat 69.5 ± 4.5 s^-1, concentration(unknown compound) 2.75e-08 M
  - forward direction; rate law Michaelis-Menten; recombinant; pH 7.5, 37 °C; concentration(unknown compound) 2.75e-08 M, concentration(Chorismate) 0.001 M, kcat 66.5 ± 4.5 s^-1
  - forward direction; rate law Michaelis-Menten; recombinant; pH 9.5, 37 °C; concentration(Chorismate) 0.001 M, concentration(unknown compound) 2.75e-08 M, kcat 10.8 ± 3 s^-1
  - forward direction
Mycobacterium tuberculosis: chorismate mutase (EC 5.4.99.5), Rv0948c (P9WIC1). Source: Purified recombinant hypothetical protein coded by open reading frame Rv1885c of Mycobacterium tuberculosis exhibits a monofunctional AroQ class of periplasmic chorismate mutase activity (PMID 15737998).
  - forward direction; rate law Michaelis-Menten; recombinant; pH 7.5, 30 °C; Vmax 2e-05 mol s^-1 g^-1, concentration(unknown compound) 1e-07 to 2e-06 M, concentration(Chorismate) 0.0005 to 0.005 M, Km(Chorismate) 0.005 M
Mycobacterium tuberculosis: chorismate mutase (EC 5.4.99.5), Rv0948c (P9WIC1). Source: A comparative biochemical and structural analysis of the intracellular chorismate mutase (Rv0948c) from Mycobacterium tuberculosis H(37)R(v) and the secreted chorismate mutase (y2828) from Yersinia pestis (PMID 18727669).
  - forward direction; rate law Michaelis-Menten; recombinant; pH 7.5, 37 °C; kcat 5.5 ± 0.2 s^-1, concentration(Chorismate) 0.00025 to 0.004 M, concentration(unknown compound) 0.00333 mg/ml, Km(Chorismate) 0.0015 ± 0.0001 M
  - forward direction; rate law Michaelis-Menten; recombinant; pH 7.5, 37 °C; kcat 5.5 ± 0.2 s^-1, concentration(unknown compound) 0.00333 mg/ml, Km(Chorismate) 0.0015 ± 0.0001 M, concentration(Chorismate) 0.00025 to 0.004 M
  - forward direction; rate law Michaelis-Menten; recombinant; pH 7.5, 37 °C; concentration(unknown compound) 0.00333 mg/ml, concentration(Chorismate) 0.00025 to 0.004 M, kcat 0.1 s^-1
Pseudomonas aeruginosa: chorismate mutase (EC 5.4.99.5).
  - forward direction; recombinant; pH 7.5, 30 °C; concentration(Chorismate) 7e-06 to 0.0023 M, kcat 0.085 ± 0.011 s^-1, kcat/Km(Chorismate) 2200 ± 500 M^-1 s^-1, Km(Chorismate) 3.8e-05 M
Pseudomonas aeruginosa: chorismate mutase (EC 5.4.99.5), pchB (Q51507). Source: Mechanistic insights into the isochorismate pyruvate lyase activity of the catalytically promiscuous PchB from combinatorial mutagenesis and selection (PMID 16036918).
  - forward direction; inhibited by endo-Oxabicyclic diacid; rate law Competitive inhibition; recombinant; pH 7.5, 30 °C; Ki(Chorismate) 2.3e-06 M, concentration(Chorismate) 1e-05 to 0.0004 M, concentration(endo-Oxabicyclic diacid) 0 to 1.2e-05 M
  - forward direction
Pseudomonas aeruginosa: chorismate mutase (EC 5.4.99.5), pheA (Q9HZ67). Source: Dual enzymatic routes to L-tyrosine and L-phenylalanine via pretyrosine in Pseudomonas aeruginosa (PMID 407230).
  - forward direction; rate law Competitive product inhibition; pH 7.9, 37 °C; Ki(Prephenate) 4e-05 M, concentration(Chorismate) 0.001 M
  - forward direction; inhibited by L-Phenylalanine; rate law Competitive inhibition; pH 7.9, 37 °C; Ki(L-Phenylalanine) 4e-06 M, concentration(Chorismate) 0.001 M
Solanum tuberosum: chorismate mutase (EC 5.4.99.5). Source: Purification and characterization of an inducible aromatic amino acid-sensitive form of chorismate mutase from Solanum tuberosum L. tubers (PMID 3341760).
  - forward direction; tissue tuber; rate law Hill Cooperativity; pH 7.5, 25 °C; S_half(Chorismate) 0.000198 M, concentration(unknown compound) 0.000287 mg/ml, concentration(Chorismate) 0 to 0.0012 M, Hill coefficient(Chorismate) 1.6
  - forward direction; tissue tuber; activated by Tryptophan; rate law Michaelis-Menten; pH 7.5, 25 °C; Vmax 0.0003017 mol s^-1 g^-1, concentration(Chorismate) 0 to 0.0012 M, Km(Chorismate) 4.5e-05 M, concentration(Tryptophan) 0.0001 M, concentration(unknown compound) 0.000287 mg/ml
  - forward direction; tissue tuber; rate law Hill Cooperativity; pH 7, 25 °C; concentration(Chorismate) 0 to 0.0012 M, concentration(unknown compound) 0.000287 mg/ml, Hill coefficient(Chorismate) 1.49, S_half(Chorismate) 0.000814 M
  - forward direction; tissue tuber; rate law Hill Cooperativity; pH 8, 25 °C; Hill coefficient(Chorismate) 1.66, concentration(Chorismate) 0 to 0.0012 M, concentration(unknown compound) 0.000287 mg/ml, S_half(Chorismate) 0.000188 M
  - forward direction; tissue tuber; rate law Michaelis-Menten; pH 8.5, 25 °C; concentration(Chorismate) 0 to 0.0012 M, concentration(unknown compound) 0.000287 mg/ml, Km(Chorismate) 0.000325 M
  - forward direction; tissue tuber; activated by Tryptophan; rate law Michaelis-Menten; pH 6, 25 °C; concentration(Tryptophan) 0.0001 M, Km(Chorismate) 0.00018 M, concentration(Chorismate) 0 to 0.0012 M, concentration(unknown compound) 0.000287 mg/ml
  - forward direction; tissue tuber; activated by Tryptophan; rate law Michaelis-Menten; pH 7, 25 °C; concentration(Chorismate) 0 to 0.0012 M, concentration(unknown compound) 0.000287 mg/ml, concentration(Tryptophan) 0.0001 M, Km(Chorismate) 0.0001 M
  - forward direction; tissue tuber; activated by Tryptophan; rate law Michaelis-Menten; pH 8, 25 °C; concentration(Chorismate) 0 to 0.0012 M, Km(Chorismate) 8.4e-05 M, concentration(unknown compound) 0.000287 mg/ml, concentration(Tryptophan) 0.0001 M
  - forward direction; tissue tuber; activated by Tryptophan; rate law Activation; pH 8, 25 °C; concentration(unknown compound) 0.000287 mg/ml, concentration(Chorismate) 5e-05 to 0.00026 M, Activation constant(Tryptophan) 1.2e-06 M, concentration(Tryptophan) 0 to 0.0001 M
  - forward direction; tissue tuber; inhibited by Phenylalanine; rate law Competitive inhibition; pH 8.5, 25 °C; Ki(Phenylalanine) 0.00055 M, concentration(Phenylalanine) 0 to 0.0015 M, IC50(Phenylalanine) 0.0008 M, concentration(Chorismate) 0 to 0.0012 M, concentration(unknown compound) 0.000287 mg/ml
  - forward direction; tissue tuber; inhibited by Tyrosine; rate law Competitive inhibition; pH 8.5, 25 °C; IC50(Tyrosine) 0.00068 M, concentration(unknown compound) 0.000287 mg/ml, Ki(Tyrosine) 0.00044 M, concentration(Tyrosine) 0 to 0.00047 M, concentration(Chorismate) 0 to 0.0012 M
Ustilago maydis: chorismate mutase (EC 5.4.99.5), CMU1 (A0A0D1DWQ2). Source: A kiwellin disarms the metabolic activity of a secreted fungal virulence factor (PMID 30651637).
  - forward direction; rate law Michaelis-Menten; recombinant; 30 °C; concentration(Chorismate) 0 to 0.0016 M, Km(Chorismate) 0.0008 ± 0.0001 M, Vmax 0.00068 ± 4e-05 mol s^-1 g^-1, concentration(unknown compound) 1.3e-08 M
Ustilago maydis: chorismate mutase (EC 5.4.99.5), CMU1 (A0A0D1DWQ2), KWL1 (A0A1D6GNR3). Source: A kiwellin disarms the metabolic activity of a secreted fungal virulence factor (PMID 30651637).
  - forward direction; inhibited by ZmKWL1; rate law Michaelis-Menten; recombinant; 30 °C; Km(Chorismate) 0.00083 ± 0.00015 M, Vmax 0.0003533 ± 2.833e-05 mol s^-1 g^-1, concentration(unknown compound) 1.3e-08 M, concentration(Chorismate) 0 to 0.0016 M, Kd(ZmKWL1) 1.019e-07 M, concentration(ZmKWL1) 1.3e-08 M
Yersinia pestis: chorismate mutase (EC 5.4.99.5), pheA2 (Q7CHH5). Source: A comparative biochemical and structural analysis of the intracellular chorismate mutase (Rv0948c) from Mycobacterium tuberculosis H(37)R(v) and the secreted chorismate mutase (y2828) from Yersinia pestis (PMID 18727669).
  - forward direction; rate law Michaelis-Menten; recombinant; pH 7.5, 37 °C; concentration(Chorismate) 0.00025 to 0.004 M, Km(Chorismate) 0.0005 ± 5e-05 M, kcat 70 ± 5 s^-1, concentration(unknown compound) 0.00067 mg/ml

Reaction: Chorismate <-> Prephenate (SABIO-RK)